Pathway: fatty acid biosynthesis
Organism: Baumannia cicadellinicola subsp. Homalodisca coagulata

Class: Lipid metabolism

Member: Acyl carrier protein, gene acpP (BCI_0433), UniProt Q1LT40
  Location: Cytoplasm
  Function: Carrier of the growing fatty acid chain in fatty acid biosynthesis.
  Evidence for the pathway: by sequence model
Member: 3-hydroxydecanoyl-[acyl-carrier-protein] dehydratase, gene fabA (BCI_0410), UniProt Q1LT61, EC 4.2.1.59, 5.3.3.14
  a (3R)-hydroxyacyl-[ACP] = a (2E)-enoyl-[ACP] + H2O [RHEA:13097]
  (3R)-hydroxydecanoyl-[ACP] = (2E)-decenoyl-[ACP] + H2O [RHEA:41860]
  (2E)-decenoyl-[ACP] = (3Z)-decenoyl-[ACP] [RHEA:23568]
  Location: Cytoplasm
  Evidence for the pathway: by sequence model
Member: Beta-ketoacyl-[acyl-carrier-protein] synthase III, gene fabH (BCI_0436), UniProt Q1LT37, EC 2.3.1.180
  malonyl-[ACP] + acetyl-CoA + H(+) = 3-oxobutanoyl-[ACP] + CO2 + CoA [RHEA:12080]
  Location: Cytoplasm
  Function: Catalyzes the condensation reaction of fatty acid synthesis by the addition to an acyl acceptor of two carbons from malonyl-ACP. Catalyzes the first condensation reaction which initiates fatty acid synthesis and may therefore play a role in governing the total rate of fatty acid production. Possesses both acetoacetyl-ACP synthase and acetyl transacylase activities. Its substrate specificity determines the biosynthesis of branched-chain and/or straight-chain of fatty acids.
  Evidence for the pathway: by sequence model
